MOB3C: innate immunity interactions
Curated in InnateDB. Organism: Homo sapiens.

- APP interacts with MOB3C (physical association). protein array, PMID 21832049